ginsenoside Rg3
Rattus norvegicus, Comparative Toxicogenomics Database, MeSH C097367

Ginsenoside Rg3 results in increased expression of mRNA:
- Pck1, Ppargc1a (PMID 30144466)
- Nos2 (PMID 14534150)

Ginsenoside Rg3 results in increased expression of protein:
- Il1b, Tnf (PMID 14534150)

Ginsenoside Rg3 results in increased activity of protein:
- Nfkb1 (PMID 14534150)
- Sirt1 (PMID 30144466)

Interactions in context:
- ginsenoside Rg3 inhibits the reaction [Dexamethasone results in increased activity of ACP5 protein] (PMID 27387537)
- ginsenoside Rg3 inhibits the reaction [Dexamethasone results in decreased expression of BGLAP protein] (PMID 27387537)
- ginsenoside Rg3 inhibits the reaction [Dexamethasone inhibits the reaction [[Ascorbic Acid co-treated with beta-glycerophosphoric acid] results in increased expression of BMP2 protein]] (PMID 27387537)
- ginsenoside Rg3 inhibits the reaction [Dexamethasone results in decreased expression of BMP2 mRNA] (PMID 27387537)
- ginsenoside Rg3 inhibits the reaction [Dexamethasone results in decreased expression of BMP2 protein] (PMID 27387537)
- NOG protein inhibits the reaction [ginsenoside Rg3 inhibits the reaction [Dexamethasone inhibits the reaction [[Ascorbic Acid co-treated with beta-glycerophosphoric acid] results in increased expression of BMP2 protein]]] (PMID 27387537)
- ginsenoside Rg3 inhibits the reaction [Dexamethasone inhibits the reaction [[Ascorbic Acid co-treated with beta-glycerophosphoric acid] results in increased expression of BMPR1A protein]] (PMID 27387537)
- ginsenoside Rg3 inhibits the reaction [Dexamethasone results in decreased expression of BMPR1A mRNA] (PMID 27387537)
- ginsenoside Rg3 inhibits the reaction [Dexamethasone results in decreased expression of BMPR1A protein] (PMID 27387537)
- NOG protein inhibits the reaction [ginsenoside Rg3 inhibits the reaction [Dexamethasone inhibits the reaction [[Ascorbic Acid co-treated with beta-glycerophosphoric acid] results in increased expression of BMPR1A protein]]] (PMID 27387537)
- ginsenoside Rg3 inhibits the reaction [dimethoxon results in decreased activity of CAT protein] (PMID 26240163)
- ginsenoside Rg3 inhibits the reaction [dimethoxon results in increased activity of MPO protein] (PMID 26240163)
- [ginsenoside Rg3 results in increased phosphorylation of and results in increased degradation of NFKBIA protein] which results in increased activity of NFKB1 protein (PMID 14534150)
- [ginsenoside Rg3 results in increased phosphorylation of and results in increased degradation of NFKBIA protein] which results in increased activity of RELA protein (PMID 14534150)
- NOG protein inhibits the reaction [ginsenoside Rg3 inhibits the reaction [Dexamethasone inhibits the reaction [[Ascorbic Acid co-treated with beta-glycerophosphoric acid] results in increased expression of RUNX2 protein]]] (PMID 27387537)
- NOG protein inhibits the reaction [ginsenoside Rg3 inhibits the reaction [Dexamethasone results in decreased expression of TNFRSF11B mRNA]] (PMID 27387537)
- NOG protein inhibits the reaction [ginsenoside Rg3 inhibits the reaction [Dexamethasone results in decreased expression of TNFRSF11B protein]] (PMID 27387537)
- NOG protein inhibits the reaction [ginsenoside Rg3 inhibits the reaction [Dexamethasone results in increased expression of TNFSF11 mRNA]] (PMID 27387537)
- NOG protein inhibits the reaction [ginsenoside Rg3 inhibits the reaction [Dexamethasone results in increased expression of TNFSF11 protein]] (PMID 27387537)
- Staurosporine inhibits the reaction [ginsenoside Rg3 results in increased expression of NOS2 protein] (PMID 14534150)
- Tetradecanoylphorbol Acetate inhibits the reaction [ginsenoside Rg3 results in increased expression of NOS2 protein] (PMID 14534150)
- ginsenoside Rg3 affects the localization of and results in increased activity of RELA protein (PMID 14534150)
- ginsenoside Rg3 inhibits the reaction [Dexamethasone inhibits the reaction [[Ascorbic Acid co-treated with beta-glycerophosphoric acid] results in increased expression of RUNX2 protein]] (PMID 27387537)
- ginsenoside Rg3 inhibits the reaction [Dexamethasone results in decreased expression of RUNX2 mRNA] (PMID 27387537)
- ginsenoside Rg3 inhibits the reaction [Dexamethasone results in decreased expression of RUNX2 protein] (PMID 27387537)
- ginsenoside Rg3 inhibits the reaction [dimethoxon results in increased expression of TNF protein] (PMID 26240163)
- ginsenoside Rg3 inhibits the reaction [Dexamethasone results in decreased expression of TNFRSF11B mRNA] (PMID 27387537)
- ginsenoside Rg3 inhibits the reaction [Dexamethasone results in decreased expression of TNFRSF11B protein] (PMID 27387537)
- ginsenoside Rg3 inhibits the reaction [Dexamethasone results in increased expression of TNFSF11 mRNA] (PMID 27387537)
- ginsenoside Rg3 inhibits the reaction [Dexamethasone results in increased expression of TNFSF11 protein] (PMID 27387537)

Effects on cell and tissue processes:
- ginsenoside Rg3 inhibits the reaction [Dexamethasone inhibits the reaction [[Ascorbic Acid co-treated with beta-glycerophosphoric acid] results in increased alkaline phosphatase activity]], in Skull, Osteoblasts, Cells, Cultured (PMID 27387537)
- ginsenoside Rg3 inhibits the reaction [Dexamethasone results in decreased alkaline phosphatase activity], in Serum (PMID 27387537)
- ginsenoside Rg3 inhibits the reaction [Dexamethasone results in decreased alkaline phosphatase activity], in Skull, Osteoblasts, Cells, Cultured (PMID 27387537)
- NOG protein inhibits the reaction [ginsenoside Rg3 inhibits the reaction [Dexamethasone inhibits the reaction [[Ascorbic Acid co-treated with beta-glycerophosphoric acid] results in increased alkaline phosphatase activity]]], in Skull, Osteoblasts, Cells, Cultured (PMID 27387537)
- NOG protein inhibits the reaction [ginsenoside Rg3 inhibits the reaction [Dexamethasone results in decreased alkaline phosphatase activity]], in Skull, Osteoblasts, Cells, Cultured (PMID 27387537)
- ginsenoside Rg3 inhibits the reaction [Dexamethasone inhibits the reaction [[Ascorbic Acid co-treated with beta-glycerophosphoric acid] results in increased bone mineralization]], in Skull, Osteoblasts, Cells, Cultured (PMID 27387537)
- ginsenoside Rg3 inhibits the reaction [Dexamethasone results in decreased bone mineralization], in Femur (PMID 27387537)
- NOG protein inhibits the reaction [ginsenoside Rg3 inhibits the reaction [Dexamethasone inhibits the reaction [[Ascorbic Acid co-treated with beta-glycerophosphoric acid] results in increased bone mineralization]]], in Skull, Osteoblasts, Cells, Cultured (PMID 27387537)
- ginsenoside Rg3 inhibits the reaction [Dexamethasone results in increased cell death], in Skull, Osteoblasts, Cells, Cultured (PMID 27387537)
- ginsenoside Rg3 inhibits the reaction [Dexamethasone results in decreased cell population proliferation], in Skull, Osteoblasts, Cells, Cultured (PMID 27387537)
- ginsenoside Rg3 results in increased cholesterol biosynthetic process, in Blood (PMID 30144466)
- ginsenoside Rg3 inhibits the reaction [[dimethoxon affects glutathione metabolic process] which results in decreased abundance of Glutathione], in Lung (PMID 26240163)
- ginsenoside Rg3 inhibits the reaction [dimethoxon results in increased leukocyte migration involved in inflammatory response], in Lung (PMID 26240163)
- ginsenoside Rg3 inhibits the reaction [[dimethoxon results in increased lipid oxidation] which results in increased abundance of Malondialdehyde], in Lung (PMID 26240163)
- ginsenoside Rg3 inhibits the reaction [dimethoxon results in decreased superoxide dismutase activity], in Lung (PMID 26240163)
- ginsenoside Rg3 results in increased triglyceride biosynthetic process, in Blood (PMID 30144466)
